One subsystem of Haecon_GEMv05, a genome-scale metabolic model of Haemonchus contortus: 102 reactions and 56 genes.

1. L-Kynurenine,NADPH:oxygen oxidoreductase (3-hydroxylating), EC 1.14.13.9
   3-hydroxy-L-kynurenine + H2O + NADP+ ⇌ H+ + kynurenine + NADPH + O2  (cytosol)
   Genes: V3C99_015027

2. L-Kynurenine hydrolase, EC 3.7.1.3
   H2O + kynurenine → alanine + anthranilate + H+  (cytosol)
   Genes: V3C99_017360
   Evidence: PMID 12850267, 2243296, 2732805, 377059, 501446, 6027578, 6466295

3. MAR06720
   2 H+ + kynurenine + UDP-glucuronate → 3-hydroxykynurenine-O-beta-D-glucoside + UDP  (cytosol)

4. MAR06721, EC 3.5.4.-
   3-hydroxykynurenine-O-beta-D-glucoside + NADH → 4-(2-amino-3-hydroxyphenyl)-4-oxobutanoic acid-O-glucoside + NAD+ + NH3  (cytosol)
   Evidence: PMID 10409626

5. MAR06723, EC 2.5.1.18
   3-hydroxykynurenine-O-beta-D-glucoside + GSH ⇌ glutathionyl-3-hydroxykynurenine glucoside + H2O  (cytosol)
   Genes: V3C99_001285 or V3C99_002273 or V3C99_008196 or V3C99_010488 or V3C99_011365 or V3C99_011366 or V3C99_011368 or V3C99_011369 or V3C99_011370 or V3C99_011371 or V3C99_011372 or V3C99_018865
   Evidence: PMID 10409626

6. 3-Hydroxy-L-kynurenine hydrolase, EC 3.7.1.3
   3-hydroxy-L-kynurenine + H2O → 3-hydroxyanthranilate + alanine  (cytosol)
   Genes: V3C99_017360

7. MAR04227, EC 1.11.1.6
   2 3-hydroxyanthranilate + 4 O2 → cinnavalininate + 4 H+ + 2 H2O2 + 2 O2-  (cytosol)
   Genes: V3C99_013368 or V3C99_013370 or V3C99_013371

8. 2-Amino-3-carboxymuconate semialdehyde carboxy-lyase, EC 4.1.1.45
   2-amino-3-carboxymuconate semialdehyde + H+ → 2-aminomuconate semialdehyde + CO2  (cytosol)
   Genes: V3C99_002105 or V3C99_002109
   Evidence: PMID 12140278

9. MAR04232
   2-aminomuconate semialdehyde ⇌ H+ + H2O + picolinic acid  (cytosol)
   Evidence: PMID 9291104

10. 2-Aminomuconate semialdehyde:NAD+ 6-oxidoreductase, EC 1.2.1.32
   2-aminomuconate semialdehyde + H2O + NAD+ → 2-aminomuconate + 2 H+ + NADH  (cytosol)

11. MAR04235, EC 1.5.1.-
   2-aminomuconate + H2O + NADPH → 2-oxoadipate + NADP+ + NH3  (cytosol)

12. glutaryl-CoA:electron-transfer flavoprotein 2,3-oxidoreductase (decarboxylating), EC 1.3.8.6
   FAD + glutaryl-CoA + H+ → CO2 + crotonyl-CoA + FADH2  (mitochondria)
   Genes: V3C99_011361
   Evidence: PMID 3081514

13. MAR04245
   4-(2-amino-3-hydroxyphenyl)-2,4-dioxobutanoate → H2O + xanthurenate  (cytosol)
   Evidence: PMID 18124509, 6027578

14. MAR04248
   H+ + oxo-xanthurenate ⇌ xanthurenate  (cytosol)
   Evidence: PMID 8986443, 8908429

15. MAR06708
   1-(1,2,3,4,5-pentahydroxypent-1-yl)-1,2,3,4-tetrahydro-beta-carboline-3-carboxylate + H2O ⇌ mannose + tryptophan  (cytosol)
   Evidence: PMID 10493906

16. L-tryptophan:oxygen 2,3-oxidoreductase (decyclizing), EC 1.13.11.11, 1.13.11.52
   O2 + tryptophan → L-formylkynurenine  (cytosol)
   Genes: V3C99_002432
   Evidence: PMID 10564724, 446865, 7514170

17. Formylkynurenine hydrolase, EC 3.7.1.3
   H2O + L-formylkynurenine → alanine + formylanthranilate + H+  (cytosol)
   Genes: V3C99_017360
   Evidence: PMID 11354681, 162555, 17334708, 1772066

18. L-tryptophan decarboxy-lyase, EC 4.1.1.28
   H+ + tryptophan → CO2 + tryptamine  (cytosol)
   Genes: V3C99_010875

19. S-Adenosyl-L-methionine:amine N-methyltransferase, EC 2.1.1.49
   SAM + tryptamine → H+ + N-methyltryptamine + SAH  (cytosol)
   Genes: V3C99_000078 or V3C99_002738

20. MAR06712
   1,2,3,4-tetrahydro-beta-carboline + H2O ⇌ formaldehyde + tryptamine  (cytosol)
   Evidence: PMID 8891913

21. MAR06742
   4,6,7-trihydroxy-1,2,3,4-tetrahydroisoquinoline + H2O ⇌ formaldehyde + noradrenaline  (cytosol)
   Evidence: PMID 8891913

22. MAR06744
   H+ + H2O + N-methyl-4,6,7-trihydroxy-1,2,3,4-tetrahydroisoquinoline ⇌ adrenaline + formaldehyde  (cytosol)
   Evidence: PMID 8891913

23. 4-[(1R)-1-Hydroxy-2-(methylamino)ethyl]-1,2-benzenediol:oxygen oxidoreductase(deaminating)(flavin-containing), EC 1.4.3.4
   adrenaline + H2O + O2 → 3,4-dihydroxymandelaldehyde + H2O2 + methylamine  (cytosol)
   Genes: V3C99_013828

24. 3,4-dihydroxyphenylethyleneglycol:NAD+ oxidoreductase, EC 1.1.1.1
   3,4-dihydroxymandelaldehyde + H+ + NADH ⇌ 3,4-dihydroxyphenylethyleneglycol + NAD+  (cytosol)
   Genes: V3C99_015227 or V3C99_016776

25. MAR06818
   adrenaline + O2 → adrenochrome + H+ + 2 H2O  (cytosol)

26. MAR06819, EC 1.6.5.5
   adrenochrome-O-semiquinone + H+ + NADP+ ⇌ adrenochrome + NADPH  (cytosol)
   Genes: V3C99_003939
   Evidence: PMID 9164836

27. MAR06820, EC 2.5.1.18
   5-S-glutathionyl-adrenochrome hydroquinone ⇌ adrenochrome + GSH  (cytosol)
   Genes: V3C99_001285 or V3C99_002273 or V3C99_008196 or V3C99_010488 or V3C99_011365 or V3C99_011366 or V3C99_011368 or V3C99_011369 or V3C99_011370 or V3C99_011371 or V3C99_011372 or V3C99_018865
   Evidence: PMID 9164836, 9038184

28. MAR06811, EC 2.5.1.18
   5-S-glutathionyl-dopamine ⇌ dopamine-O-quinone + GSH  (cytosol)
   Genes: V3C99_001285 or V3C99_002273 or V3C99_008196 or V3C99_010488 or V3C99_011365 or V3C99_011366 or V3C99_011368 or V3C99_011369 or V3C99_011370 or V3C99_011371 or V3C99_011372 or V3C99_018865
   Evidence: PMID 9164836, 10903891

29. MAR06813, EC 1.11.1.7, 1.11.1.8, 1.11.2.2
   dopamine-O-quinone + H2O2 → dopaminochrome + H+ + 2 H2O  (cytosol)
   Genes: V3C99_007942

30. MAR06814, EC 1.6.5.5
   aminochrome-O-semiquinone + NADP+ ⇌ dopaminochrome + NADPH  (cytosol)
   Genes: V3C99_003939

31. MAR06815, EC 2.5.1.18
   5-S-glutathionyl-aminochrome reduced ⇌ dopaminochrome + GSH  (cytosol)
   Genes: V3C99_001285 or V3C99_002273 or V3C99_008196 or V3C99_010488 or V3C99_011365 or V3C99_011366 or V3C99_011368 or V3C99_011369 or V3C99_011370 or V3C99_011371 or V3C99_011372 or V3C99_018865
   Evidence: PMID 9503014, 8307579, 9480897, 2034681, 2345169, 8276420, 8473333, 1885604, 7587384, 8617495, 7789971, 9396740, 9417084, 8703034, 9278457, 10783391, 12618591, 12042665, 12720545, 14742434

32. MAR06817, EC 1.6.5.5
   dopaminochrome + H+ + NADPH ⇌ leukoaminochrome + NADP+  (cytosol)
   Genes: V3C99_003939
   Evidence: PMID 9164836

33. MAR06824, EC 2.5.1.18
   5-S-glutathionyl-noradrenochrome hydroquinone ⇌ GSH + noradrenochrome  (cytosol)
   Genes: V3C99_001285 or V3C99_002273 or V3C99_008196 or V3C99_010488 or V3C99_011365 or V3C99_011366 or V3C99_011368 or V3C99_011369 or V3C99_011370 or V3C99_011371 or V3C99_011372 or V3C99_018865
   Evidence: PMID 9038184, 9164836

34. MAR06883, EC 2.5.1.18
   5-S-glutathionyl-L-dopa ⇌ GSH + L-dopaquinone  (cytosol)
   Genes: V3C99_001285 or V3C99_002273 or V3C99_008196 or V3C99_010488 or V3C99_011365 or V3C99_011366 or V3C99_011368 or V3C99_011369 or V3C99_011370 or V3C99_011371 or V3C99_011372 or V3C99_018865
   Evidence: PMID 10903891

35. MAR06886, EC 2.5.1.18
   5-S-glutathionyl-dopachrome hydroquinone ⇌ GSH + L-dopachrome  (cytosol)
   Genes: V3C99_001285 or V3C99_002273 or V3C99_008196 or V3C99_010488 or V3C99_011365 or V3C99_011366 or V3C99_011368 or V3C99_011369 or V3C99_011370 or V3C99_011371 or V3C99_011372 or V3C99_018865
   Evidence: PMID 10903891

36. MAR06876
   2-carboxy-2,3-dihydro-5,6-dihydroxyindole + L-dopaquinone ⇌ L-dopa + L-dopachrome  (cytosol)
   Evidence: PMID 11744399

37. 3,4-Dihydroxy-L-phenylalanine carboxy-lyase, EC 4.1.1.28
   H+ + L-dopa → CO2 + dopamine  (cytosol)
   Genes: V3C99_010875

38. MAR06734
   H2O + salsolinol ⇌ acetaldehyde + dopamine  (cytosol)
   Evidence: PMID 8891913, 10556560

39. MAR06765
   3-methoxytyramine + acetaldehyde ⇌ H2O + N-methylsalsolinol  (cytosol)
   Evidence: PMID 8891913, 10556560

40. MAR06738
   H2O + salsolinol-1-carboxylate ⇌ dopamine + pyruvate  (cytosol)
   Evidence: PMID 10556560, 8891914

41. dopamine,ascorbate:oxygen oxidoreductase (beta-hydroxylating), EC 1.14.17.1
   ascorbate + dopamine + O2 → dehydroascorbic acid + H2O + noradrenaline  (cytosol)
   Genes: V3C99_018096

42. S-Adenosyl-L-methionine:phenylethanolamine N-methyltransferase, EC 2.1.1.28
   noradrenaline + SAM → adrenaline + H+ + SAH  (cytosol)
   Genes: V3C99_000078 or V3C99_002738

43. 4-[(1R)-2-Amino-1-hydroxyethyl]-1,2-benzenediol:oxygen oxidoreductase(deaminating)(flavin-containing), EC 1.4.3.4
   H2O + noradrenaline + O2 → 3,4-dihydroxymandelaldehyde + H+ + H2O2 + NH3  (cytosol)
   Genes: V3C99_013828

44. MAR06822
   noradrenaline → 5 H+ + noradrenochrome  (cytosol)

45. MAR06823, EC 1.6.5.5
   H+ + NADP+ + noradrenochrome-O-semiquinone ⇌ NADPH + noradrenochrome  (cytosol)
   Genes: V3C99_003939
   Evidence: PMID 9164836

46. 4-(2-aminoethyl)-1,2-benzenediol:oxygen oxidoreductase(deaminating)(flavin-containing), EC 1.4.3.4, 1.4.3.6, 1.4.3.21, 1.4.3.22
   dopamine + H2O + O2 → 3,4-dihydroxyphenylacetaldehyde + H+ + H2O2 + NH3  (cytosol)
   Genes: V3C99_013828

47. 3,4-Dihydroxyphenylacetaldehyde hydro-lyase (adding dopamine), EC 4.2.1.78
   3,4-dihydroxyphenylacetaldehyde + dopamine ⇌ H2O + norlaudanosoline  (cytosol)
   Evidence: PMID 8891913, 10556560

48. MAR06807
   6,7-dihydroxy-1,2,3,4-tetrahydroisoquinoline + H2O ⇌ dopamine + formaldehyde  (cytosol)
   Evidence: PMID 8891913

49. MAR06808, EC 1.11.1.7
   dopamine + H2O2 → dopamine-O-quinone + 2 H2O  (cytosol)
   Genes: V3C99_007942 or V3C99_015853
   Evidence: PMID 9164836

50. MAR06878
   5-(S-L-cysteinyl)-dopaquinone + L-dopa ⇌ 5-S-cysteinyldopa + L-dopaquinone  (cytosol)
   Evidence: PMID 10903891

51. MAR06877
   5-S-cysteinyldopa ⇌ cysteine + L-dopaquinone  (cytosol)
   Evidence: PMID 8931873, 8819121

52. MAR06875
   2-carboxy-2,3-dihydro-5,6-dihydroxyindole + H+ ⇌ L-dopaquinone  (cytosol)
   Evidence: PMID 11744399

53. MAR06880
   1,4-benzothiazine-O-quinonimine + 5-S-cysteinyldopa ⇌ 3,4-dihydro-1,4-benzothiazine-3-carboxylate + 5-(S-L-cysteinyl)-dopaquinone  (cytosol)
   Evidence: PMID 10490271, 10806337

54. MAR06881
   3,4-dihydro-1,4-benzothiazine-3-carboxylate → benzothiazine + CO2 + H+  (cytosol)
   Evidence: PMID 10806337, 10490271

55. MAR06882
   3,5-dihydroxy-3,4-dihydro-1,4-benzothiazine ⇌ benzothiazine + H2O  (cytosol)
   Evidence: PMID 10806337, 10490271

56. MAR06879
   1,4-benzothiazine-O-quinonimine + H+ + H2O ⇌ 5-(S-L-cysteinyl)-dopaquinone  (cytosol)
   Evidence: PMID 10490271, 10806337

57. MAR06885, EC 1.6.5.5
   L-dopachrome + NADPH ⇌ dopachrome-O-semiquinone + H+ + NADP+  (cytosol)
   Genes: V3C99_003939
   Evidence: PMID 12582999, 10903891

58. Tryptamine:oxygen oxidoreductase(deaminating), EC 1.4.3.4, 1.4.3.22
   H2O + O2 + tryptamine → H+ + H2O2 + indole-3-acetaldehyde + NH3  (cytosol)
   Genes: V3C99_013828

59. Indole-3-acetaldehyde:NAD+ oxidoreductase, EC 1.2.1.3
   H2O + indole-3-acetaldehyde + NAD+ → 2 H+ + indoleacetate + NADH  (cytosol)
   Genes: V3C99_001141 or V3C99_001712 or V3C99_013685 or V3C99_013686

60. MAR06709
   beta-carboline + 2 H2O ⇌ tryptophan  (cytosol)

61. 5-Hydroxykynurenamine decarboxy-lyase, EC 4.1.1.28
   5-hydroxykynurenine + H+ → 5-hydroxykynurenamine + CO2  (cytosol)
   Genes: V3C99_010875

62. 5-Hydroxykynurenamine:oxygen oxidoreductase(deaminating)(flavin-containing), EC 1.4.3.4
   5-hydroxykynurenamine + O2 → 4,6-dihydroxyquinoline + H+ + H2O2 + NH3  (cytosol)
   Genes: V3C99_013828

63. L-Phenylalanine:2-oxoglutarate aminotransferase, EC 2.6.1.1, 2.6.1.5, 2.6.1.57
   AKG + phenylalanine ⇌ glutamate + phenylpyruvate  (cytosol)
   Genes: V3C99_004410 or V3C99_009466 or V3C99_016521

64. Phenylpyruvate:oxygen oxidoreductase (hydroxylating,decarboxylating), EC 1.13.11.27
   O2 + phenylpyruvate → 2-hydroxyphenylacetate + CO2  (cytosol)
   Genes: V3C99_004891 or V3C99_005260

65. Phenylpyruvate keto-enol-isomerase, EC 5.3.2.1
   phenylpyruvate → 2-hydroxy-3-phenylpropenoate  (cytosol)
   Genes: V3C99_001953

66. MAR06740, EC 4.1.1.28
   salsolinol-1-carboxylate → 1,2-dehydrosalsolinol + CO2 + 2 H+  (cytosol)
   Genes: V3C99_010875
   Evidence: PMID 10556560, 8891913

67. L-Metanephrine:oxygen oxidoreductase (deaminating) (flavin-containing), EC 1.4.3.4
   H2O + L-metanephrine + O2 → 3-methoxy-4-hydroxyphenylglycolaldehyde + H2O2 + methylamine  (cytosol)
   Genes: V3C99_013828

68. L-Normetanephrine:oxygen oxidoreductase (deaminating) (copper-containing), EC 1.4.3.4
   H2O + normetanephrine + O2 → 3-methoxy-4-hydroxyphenylglycolaldehyde + H+ + H2O2 + NH3  (cytosol)
   Genes: V3C99_013828

69. 3-Methoxytyramine:oxygen oxidoreductase (deaminating) (copper-containing), EC 1.4.3.4
   3-methoxytyramine + H2O + O2 → 3-methoxy-4-hydroxyphenylacetaldehyde + H+ + H2O2 + NH3  (cytosol)
   Genes: V3C99_013828

70. MAR06792
   4-hydroxy-3-nitrophenylacetate + 2 H+ ⇌ 4-hydroxyphenylacetate + nitrite  (cytosol)
   Evidence: PMID 9586954

71. MAR06798, EC 2.4.1.17
   3,5,3-triiodo-L-thyronine-beta-D-glucuronoside + H+ + UDP ⇌ triiodothyronine + UDP-glucuronate  (cytosol)
   Genes: V3C99_007068 or V3C99_007069 or V3C99_007540 or V3C99_012650 or V3C99_012940 or V3C99_012941
   Evidence: PMID 7263841, 8405382

72. MAR06800, EC 2.4.1.17
   3,5,3,5-tetraiodo-L-thyronine-beta-D-glucuronoside + H+ + UDP ⇌ thyroxine + UDP-glucuronate  (cytosol)
   Genes: V3C99_007068 or V3C99_007069 or V3C99_007540 or V3C99_012650 or V3C99_012940 or V3C99_012941
   Evidence: PMID 7263841, 8405382

73. MAR06828, EC 2.4.1.17
   3,3-diiodo-L-thyronine + UDP-glucuronate → 3,3-diiodo-L-thyronine-beta-D-glucuronoside + H+ + UDP  (cytosol)
   Genes: V3C99_007068 or V3C99_007069 or V3C99_007540 or V3C99_012650 or V3C99_012940 or V3C99_012941
   Evidence: PMID 7263841

74. MAR06836, EC 2.4.1.17
   3,3,5-triiodo-L-thyronine-beta-D-glucuronoside + H+ + UDP ⇌ reverse triiodthyronine + UDP-glucuronate  (cytosol)
   Genes: V3C99_007068 or V3C99_007069 or V3C99_007540 or V3C99_012650 or V3C99_012940 or V3C99_012941
   Evidence: PMID 1339448, 7263841, 8405382

75. MAR06842, EC 2.4.1.17
   3,5-diiodo-L-thyronine-beta-D-glucuronoside + H+ + UDP ⇌ 3,5-diiodo-L-thyronine + UDP-glucuronate  (cytosol)
   Genes: V3C99_007068 or V3C99_007069 or V3C99_007540 or V3C99_012650 or V3C99_012940 or V3C99_012941
   Evidence: PMID 3988241, 7263841, 8333863

76. MAR06799, EC 2.4.1.17
   triiodothyronine + UDP-glucuronate → 3,5,3-triiodo-L-thyronine-beta-D-glucuronoside + H+ + UDP  (endoplasmic reticulum)
   Genes: V3C99_007068 or V3C99_007069 or V3C99_007540 or V3C99_012650 or V3C99_012940 or V3C99_012941
   Evidence: PMID 7263841, 8405382

77. MAR06801, EC 2.4.1.17
   thyroxine + UDP-glucuronate → 3,5,3,5-tetraiodo-L-thyronine-beta-D-glucuronoside + H+ + UDP  (endoplasmic reticulum)
   Genes: V3C99_007068 or V3C99_007069 or V3C99_007540 or V3C99_012650 or V3C99_012940 or V3C99_012941
   Evidence: PMID 7263841, 8405382

78. MAR06806
   2 H+ + N,N-dimethylindoliumolate ⇌ N,N-dimethyldopaminequinone  (cytosol)
   Evidence: PMID 10620346

79. MAR06829, EC 2.8.2.-
   3,3-diiodo-L-thyronine + PAPS → 3,3-diiodo-L-thyronine-4-O-sulfate + H+ + PAP  (cytosol)
   Genes: V3C99_007526 or V3C99_012297 or V3C99_019170
   Evidence: PMID 10199779, 9463486, 8767510, 11397879, 12039030

80. MAR06830, EC 2.4.1.17
   3,3-diiodo-L-thyronine + UDP-glucuronate → 3,3-diiodo-L-thyronine-beta-D-glucuronoside + H+ + UDP  (endoplasmic reticulum)
   Genes: V3C99_007068 or V3C99_007069 or V3C99_007540 or V3C99_012650 or V3C99_012940 or V3C99_012941
   Evidence: PMID 7263841

81. MAR06837, EC 2.4.1.17
   reverse triiodthyronine + UDP-glucuronate → 3,3,5-triiodo-L-thyronine-beta-D-glucuronoside + H+ + UDP  (endoplasmic reticulum)
   Genes: V3C99_007068 or V3C99_007069 or V3C99_007540 or V3C99_012650 or V3C99_012940 or V3C99_012941
   Evidence: PMID 1339448, 7263841, 8405382

82. MAR06843, EC 2.4.1.17
   3,5-diiodo-L-thyronine + UDP-glucuronate → 3,5-diiodo-L-thyronine-beta-D-glucuronoside + H+ + UDP  (endoplasmic reticulum)
   Genes: V3C99_007068 or V3C99_007069 or V3C99_007540 or V3C99_012650 or V3C99_012940 or V3C99_012941
   Evidence: PMID 3988241, 7263841, 8333863

83. L-phenylalanine:oxygen 2-oxidoreductase (decarboxylating), EC 1.11.1.7
   O2 + phenylalanine → 2-phenylacetamide + CO2 + H2O  (cytosol)
   Genes: V3C99_007942 or V3C99_015853

84. 2-phenylacetamide amidohydrolase, EC 3.5.1.4
   2-phenylacetamide + H2O → H+ + NH3 + phenylacetate  (cytosol)
   Genes: V3C99_003194 or V3C99_003314 or V3C99_003315

85. Phenylacetate:CoA ligase
   ATP + CoA + phenylacetate → AMP + phenylacetyl-CoA + PPi  (cytosol)

86. Phenylacetyl-CoA:L-glutamine alpha-N-phenylacetyltransferase
   glutamine + phenylacetyl-CoA → CoA + phenylacetylglutamine  (cytosol)

87. L-phenylalanine,tetrahydrobiopterin:oxygen oxidoreductase(4-hydroxylating), EC 1.14.16.1
   O2 + phenylalanine + tetrahydrobiopterin → 4alpha-hydroxytetrahydrobiopterin + tyrosine  (cytosol)
   Genes: V3C99_010648

88. L-tyrosine:2-oxoglutarate aminotransferase, EC 2.6.1.1, 2.6.1.5, 2.6.1.57
   AKG + tyrosine → 4-hydroxyphenylpyruvate + glutamate  (cytosol)
   Genes: V3C99_004410 or V3C99_009466 or V3C99_016521
   Evidence: PMID 15865, 3207426, 4396841, 7719646, 7999802

89. 3-(4-Hydroxyphenyl)pyruvate keto-enol-isomerase, EC 5.3.2.1
   4-hydroxyphenylpyruvate → 2-hydroxy-3-(4-hydroxyphenyl)propenoate  (cytosol)
   Genes: V3C99_001953

90. 4-Hydroxyphenylpyruvate:oxygen oxidoreductase (hydroxylating,decarboxylating), EC 1.13.11.27
   4-hydroxyphenylpyruvate + O2 → CO2 + homogentisate  (cytosol)
   Genes: V3C99_004891 or V3C99_005260
   Evidence: PMID 2014797, 3037254, 4627454

91. Homogentisate:oxygen 1,2-oxidoreductase (decyclizing), EC 1.13.11.5
   homogentisate + O2 → 4-maleylacetoacetate + H+  (cytosol)
   Genes: V3C99_004133
   Evidence: PMID 7705358, 9244427

92. 4-Maleylacetoacetate cis-trans-isomerase, EC 5.2.1.2
   4-maleylacetoacetate → fumarylacetoacetate  (cytosol)
   Genes: V3C99_018865

93. 4-fumarylacetoacetate fumarylhydrolase, EC 3.7.1.2
   fumarylacetoacetate + H2O → acetoacetate + fumarate + H+  (cytosol)
   Genes: V3C99_012784
   Evidence: PMID 8364576

94. MAR06782, EC 1.1.1.222, 1.1.1.237
   4-hydroxyphenylpyruvate + H+ + NADH → 4-hydroxyphenyllactate + NAD+  (cytosol)

95. 3-(4-hydroxyphenyl)lactate hydro-lyase (4-coumarate-forming)
   4-hydroxyphenyllactate → 4-coumarate + H2O  (cytosol)

96. 4-Coumarate:CoA ligase (AMP-forming), EC 6.2.1.12
   4-coumarate + ATP + CoA → 4-coumaroyl-CoA + AMP + PPi  (cytosol)

97. MAR06785
   4-coumaroyl-CoA + CoA + H2O + NAD+ → 4-hydroxybenzoyl-CoA + acetyl-CoA + H+ + NADH  (cytosol)

98. 4-Hydroxybenzoyl-CoA hydrolase, EC 3.1.2.23
   4-hydroxybenzoyl-CoA + H2O → 4-hydroxybenzoate + CoA + H+  (cytosol)

99. L-tyrosine carboxy-lyase (tyramine-forming), EC 4.1.1.28
   H+ + tyrosine → CO2 + tyramine  (cytosol)
   Genes: V3C99_010875

100. S-Adenosyl-L-methionine:tyramine N-methyltransferase, EC 2.1.1.49, 2.1.1.6
   SAM + tyramine → H+ + N-methyltyramine + SAH  (cytosol)
   Genes: V3C99_000078 or V3C99_002738
   Evidence: PMID 9813302, 10552930

101. MAR06802, EC 2.1.1.-
   N-methyltyramine + SAM → H+ + hordenine + SAH  (cytosol)

102. tyramine:oxygen oxidoreductase(deaminating)(flavin-containing), EC 1.4.3.4, 1.4.3.21
   H2O + O2 + tyramine → 4-hydroxyphenylacetaldehyde + H+ + H2O2 + NH3  (cytosol)
   Genes: V3C99_013828

Subsystem: Phenylalanine, tyrosine and tryptophan biosynthesis